CERF chromatin remodelling complex, Smarca5 variant
Organism: Mus musculus
Complex Portal accession: CPX-25737
Also called: Cat eye syndrome critical region protein 2:Smarca5 complex; Cecr2:Snf2h complex; Cecr2-containing-remodeling factor complex
Assembly: Heterodimer

Chromatin remodelling complex which plays a role in neural tube closure and reproduction. CERF complex facilitates the perturbation of chromatin structure in an ATP-dependent manner. Cerc2 Loss-of-function mutations results in lethal neural tube defect and is associated with suboptimal spermatogenesis in mice that reach adulthood.

Gene Ontology: neural tube closure (GO:0001843); CERF complex (GO:0090537); ATPase-dependent chromatin remodeler activity (GO:0140658); chromatin remodeling (GO:0006338)

Components:
- Cecr2 (Chromatin remodeling regulator CECR2, UniProt E9Q2Z1), 1 copy
- Smarca5 (SWI/SNF-related matrix-associated actin-dependent regulator of chromatin subfamily A member 5, UniProt Q91ZW3), 1 copy

EC: 3.6.4.-
Rhea reactions: RHEA:13065
Evidence: physical interaction evidence used in manual assertion (ECO:0000353); intact:EBI-59036492
References: PMID 34197713